Organism: Drosophila melanogaster

Steps, following the curated links (steps without a link are placed after those that make their inputs):

Step 1: Binding
Inputs: Dorsal dimer [nucleus] + Antimicrobial peptide gene [chromatin]
Outputs: Dorsal:Antimicrobial peptide gene {form 1} [nucleus]
Where:
  Dorsal dimer = complex of Dorsal (dl), Dorsal (dl)
  Antimicrobial peptide gene = complex of NF-kappaB binding sequence (IGS_0000010) (DNA), coding region (IGS_0000077) (DNA)
  Dorsal:Antimicrobial peptide gene {form 1} = complex of Dorsal dimer, Antimicrobial peptide gene
References, PMID: 12495727, 15797509
Next: step 2

Step 2: Transcription
Template: coding region (IGS_0000077) (DNA) [chromatin]
Product: mRNA (IGS_0000040) [nucleus]
References, PMID: 12495727, 15797509

Step 3: Translation
Template: mRNA (IGS_0000040)
Product: antimicrobial protein
Takes place in: cytosol
Where:
  antimicrobial protein: any of IMR_0001823, IMR_0001819
References, PMID: 12495727, 15797509

Participating genes (1): dl
Homo sapiens genes: IGS_0000010, IGS_0000040, IGS_0000077, IMR_0001819, IMR_0001823

Pathway: expression of antimicrobial peptide ( Drosophila Toll-like receptor signaling )
INOH (Pathway Commons 12) IEV_0003533

References, PMID: 12495727, 15797509